Reaction: L-histidine [side 1] + L-homoserine [side 2] = L-histidine [side 2] + L-homoserine [side 1]
Mass and charge balanced. Transport between compartments.
Compounds:
- L-histidine (MNXM1107769; chebi:57595), C6H9N3O2, charge 0, SMILES [NH3+][C@@H](CC1=CNC=N1)C(=O)[O-]
- L-homoserine (MNXM353; chebi:57476), C4H9NO3, charge 0, SMILES [NH3+][C@@H](CCO)C(=O)[O-]

The same reaction in each source database:
- BiGG: L-Histidine [cytosol] + L-Homoserine [extracellular] = L-Homoserine [cytosol] + L-Histidine [extracellular]
- VMH: L-histidine [extracellular] + L-homoserine [cytosol] => L-homoserine [extracellular] + L-histidine [cytosol]

Names: Amino Acid-Polyamine-Organocation (APC)
EC numbers: 2.A.3.8.15
Source identifiers: BiGG r2054, VMH r2054
MetaNetX MNXR105963
